EC 2.7.7.12: UDP-glucose-hexose-1-phosphate uridylyltransferase (BRENDA) (part 2 of 4)
Reaction: UDP-alpha-D-glucose + alpha-D-galactose 1-phosphate = alpha-D-glucose 1-phosphate + UDP-alpha-D-galactose

Metals and ions:
- enzyme contains no Ca, Cd, Cu, Mo, Ni, Co, Mn, As, Pb, or Se; Escherichia coli [Ruzicka 1995]
- metal content of mutants; Escherichia coli [Geeganage 1999]
- no requirement for divalent cations; Bos taurus [Mayes 1966, Mayes 1976]
- Fe2+ (0.7 mol per mol of subunit); Escherichia coli [Ruzicka 1995, Geeganage 1999, Geeganage 2000]
- Fe2+ (can be replaced by other metal ions); Escherichia coli [Geeganage 2002]
- Fe2+ (contains 0.67 mol per mol of wild-type enzyme subunit, 0.44 mol per mol of mutant Q168R subunit); Escherichia coli [Geeganage 1998]
- Fe2+ (contains 0.67 mol per mol of wild-type enzyme, 0.59 mol per mol of mutant H166A enzyme, and 0.7-0.76 mol per mol of mutant H166G enzyme); Escherichia coli [Ruzicka 1998]
- Fe2+ (coordinated in a square pyramidal geometry with His296, His298, and Glu182 in a bidentate coordination providing the base ligands and His281 providing the axial ligand); Escherichia coli [Geeganage 1999, Geeganage 2002]
- Fe2+ (mutant C160A: 0.5 mol per mol of subunit, mutant S161A: 0.4 mol per mol of subunit); Escherichia coli [Geeganage 2000]
- Fe2+ (not essential); Escherichia coli [Geeganage 1999, Geeganage 2002]
- Fe2+ (required); Escherichia coli [Ruzicka 1995, Geeganage 1998]
- Fe2+ (required, enzyme-bound); Gracilaria changii [Siow 2012]
- Fe2+ (the enzyme homodimer contains one zinc (II) and one iron (II) ion per subunit, pyramidial iron-binding site, structure, overview); Escherichia coli [McCorvie 2011]
- Fe2+ (the iron-binding site involves residues H338, H360, H360 and G229); Gracilariopsis lemaneiformis [Li 2010]
- Mg2+ (required); Gracilaria changii [Siow 2012]
- Zn2+ (0.91 mol per mol of mutant Q168R subunit); Escherichia coli [Geeganage 1998]
- Zn2+ (1.2 mol tightly bound per mol of subunit); Escherichia coli [Ruzicka 1995, Geeganage 1998, Geeganage 1999, Geeganage 2000]
- Zn2+ (can be replaced by other metal ions); Escherichia coli [Geeganage 2002]
- Zn2+ (contains 1.21 mol per mol of wild-type enzyme, 1.33 mol per mol of mutant H166A enzyme, and 0.99-1.16 mol per mol of mutant H166G enzyme); Escherichia coli [Ruzicka 1998]
- Zn2+ (coordinated in a tetrahedral geometry by Cys52, Cys55, His115, and His164); Escherichia coli [Geeganage 1999, Geeganage 2002]
- Zn2+ (mutant C160A: 1.3 mol per mol of subunit, mutant S161A: 1.2 mol per mol of subunit like the wild-type); Escherichia coli [Geeganage 2000]
- Zn2+ (required); Escherichia coli [Ruzicka 1995, Geeganage 1998, Geeganage 1999, Geeganage 2002]
- Zn2+ (required, enzyme-bound); Gracilaria changii [Siow 2012]
- Zn2+ (the enzyme homodimer contains one zinc (II) and one iron (II) ion per subunit, tetrahedral zinc binding site, structure, overview); Escherichia coli [McCorvie 2011]
- Zn2+ (the zinc co-orientating residues are not conserved and therefore, it may only bind one metal ion per monomer); Homo sapiens [McCorvie 2011]
- Zn2+ (the zinc site involves residues D76, G79, L154, and H173); Gracilariopsis lemaneiformis [Li 2010]

Activators (+):
- 2-mercaptoethanol; Bos taurus [Mayes 1966, Mayes 1976]
- 2-mercaptoethanol (2fold at 10 mM); Escherichia coli [Chowdhury 1979]
- cysteine (activation); Bos taurus, Escherichia coli [Mayes 1966, Mayes 1976, Chowdhury 1979]
- cysteine (requirement); Escherichia coli [Saito 1967, Chowdhury 1979]
- D-galactose (galactose growth medium induces enzyme activity, not expression, and increases Vmax by about 50% compared to glucose medium); Homo sapiens [Davit-Spraul 1994]
- DTT (most effective in activation); Bos taurus [Mayes 1976]
- glutathione; Bos taurus [Mayes 1966, Mayes 1976]

Inhibitors (-):
- no inhibition by NADH, NAD+, sodium diphosphate; Galdieria sulphuraria [Gross 1995]
- no inhibition by NaF; Bifidobacterium bifidum [Lee 1978]
- product inhibition study, wild-type and mutants H166G and H166A; Escherichia coli [Ruzicka 1998]
- 1,10-phenanthroline (inactivation of the enzyme by chelation of Zn2+ and Fe2+ ions, UDP-glucose protects, but alpha-D-glucose 1-phosphate does not); Escherichia coli [Ruzicka 1995]
- 1,10-phenanthroline (mutant E182A); Escherichia coli [Geeganage 1999]
- 2,2'-bipyridyl (inactivation of the enzyme by chelation of Zn2+ and Fe2+ ions); Escherichia coli [Ruzicka 1995]
- 2-fluoro-galactose-1-phosphate (competitively inhibit recombinant enzyme); Homo sapiens [Janes 2020]
- 8-hydroxyquinoline (inactivation of the enzyme by chelation of Zn2+ and Fe2+ ions); Escherichia coli [Ruzicka 1995]
- 8-Hydroxyquinoline sulfonate (inactivation of the enzyme by chelation of Zn2+ and Fe2+ ions); Escherichia coli [Ruzicka 1995]
- ADP; Homo sapiens [McCorvie 2011]
- ADP (erythrocytes); Homo sapiens [Ellis 1983]
- ADP-glucose; Homo sapiens [McCorvie 2011]
- alpha-D-galactose 1-phosphate; Homo sapiens [Frey 1982]
- alpha-D-galactose 1-phosphate (competitive substrate inhibition in the forward reaction); Escherichia coli, Homo sapiens [McCorvie 2011]
- alpha-D-galactose 1-phosphate (product/substrate inhibition); Escherichia coli [Frey 1982]
- alpha-D-galactose 1-phosphate (substrate inhibition at concentrations above 1.5 mM); Homo sapiens [Davit-Spraul 1994]
- alpha-D-glucose 1-phosphate; Homo sapiens [Frey 1982, McCorvie 2013]
- alpha-D-glucose 1-phosphate (erythrocytes); Homo sapiens [Ellis 1983]
- alpha-D-glucose 1-phosphate (product/substrate inhibition); Escherichia coli [Frey 1982]
- ATP; Homo sapiens [McCorvie 2011]
- ATP (erythrocytes); Homo sapiens [Ellis 1983]
- Ca2+; Bos taurus [Mayes 1966, Mayes 1976]
- CDP-glucose; Homo sapiens [McCorvie 2011]
- Cl-; Bos taurus, Homo sapiens [Ellis 1983]
- Cu2+; Bos taurus [Mayes 1966]
- cycloheximide (i.e. 3-[2-(3,5-dimethyl-2-oxocyclohexyl)-2-hydroxyethyl]glutarimide; inhibition of de novo enzyme synthesis; mutant N314D is more sensitive than the wild-type); Homo sapiens [Lai 1998]
- D-galactose (galactosemia, disease caused by genetic disorder, is characterized by a galactose sensitivity); Homo sapiens [Geeganage 2002]
- D-galactose (wild-type and mutants, inverse relationship between enzyme activity and galactose sensitivity); Homo sapiens [Riehman 2001]
- D-glucose 6-phosphate (erythrocytes); Homo sapiens [Ellis 1983]
- diethyl dicarbonate (inactivates the enzyme, reversable by hydroxylamine); Escherichia coli [McCorvie 2011]
- diethyldicarbonate (erythrocytes); Homo sapiens [Ellis 1983]
- DTNB (binds to SH-group in the active center); Escherichia coli [Chowdhury 1979]
- GDP-glucose; Homo sapiens [McCorvie 2011]
- HgCl2 (94% inhibition at 0.2 mM); Bifidobacterium bifidum [Lee 1978]
- iodoacetate (erythrocytes); Homo sapiens [Ellis 1983]
- iodoacetate (no inhibition); Bifidobacterium bifidum [Lee 1978]
- Mg2+; Bos taurus [Mayes 1966, Mayes 1976]
- Mn2+; Bos taurus [Mayes 1966, Mayes 1976]
- NEM (complete inhibition at 0.05 mM); Escherichia coli [Chowdhury 1979]
- NEM (no inhibition); Bifidobacterium bifidum [Lee 1978]
- p-hydroxymercuribenzoate (complete inhibition at 0.001 mM); Bos taurus [Mayes 1976]
- PCMB (42% inhibition at 0.2 mM); Bifidobacterium bifidum [Lee 1978]
- PCMB (erythrocytes); Homo sapiens [Ellis 1983]
- TDP-glucose; Homo sapiens [McCorvie 2011]
- UDP; Bos taurus, Homo sapiens [Ellis 1983, McCorvie 2011]
- UDP-alpha-D-glucose; Homo sapiens [McCorvie 2013]
- UDP-galactose (product/substrate inhibition); Escherichia coli [Frey 1982]
- UDP-galactose (the product of the forward reaction is a competitive inhibitor with respect to UDP-glucose and a mixed inhibitor with respect to galactose 1-phosphate); Escherichia coli, Homo sapiens [McCorvie 2011]
- UDP-glucose; Homo sapiens [Frey 1982]
- UDP-glucose (at high concentrations, wild-type and mutants F171L and F171S, not F171Y); Homo sapiens [Crews 2000]
- UDP-glucose (product inhibition); Bos taurus, Homo sapiens [Ellis 1983]
- UDP-glucose (product/substrate inhibition); Escherichia coli [Frey 1982]
- UDP-glucose (substrate inhibition at concentrations above 0.5 mM); Homo sapiens [Davit-Spraul 1994]
- UDP-glucuronic acid; Homo sapiens [McCorvie 2011]
- UDP-mannose; Homo sapiens [McCorvie 2011]
- UDP-xylose; Homo sapiens [McCorvie 2011]
- UMP; Bos taurus, Homo sapiens [Ellis 1983, McCorvie 2011]
- Uracil; Homo sapiens [McCorvie 2011]
- uridine; Homo sapiens [McCorvie 2011]
- UTP; Bos taurus, Homo sapiens [Ellis 1983, McCorvie 2011]

Ki:
- product/substrate inhibition pattern and kinetics; Escherichia coli [Frey 1982]
- 0.094 mM for UDP-alpha-D-glucose (mutant D28Y, pH 8.8, 37°C); Homo sapiens [McCorvie 2013]
- 0.85 mM for UDP-alpha-D-glucose (wild-type, pH 8.8, 37°C); Homo sapiens [McCorvie 2013]
- 0.9 mM for 2-fluoro-galactose-1-phosphate (pH and temperature not specified in the publication); Homo sapiens [Janes 2020]
- 2.3 mM for alpha-D-glucose 1-phosphate (mutant D28Y, pH 8.8, 37°C); Homo sapiens [McCorvie 2013]
- 3.2 mM for alpha-D-glucose 1-phosphate (mutant F194L, pH 8.8, 37°C); Homo sapiens [McCorvie 2013]
- 4.3 mM for alpha-D-glucose 1-phosphate (wild-type, pH 8.8, 37°C); Homo sapiens [McCorvie 2013]
- 5.9 mM for alpha-D-glucose 1-phosphate (mutant R333G, pH 8.8, 37°C); Homo sapiens [McCorvie 2013]

KM:
- kinetics; Escherichia coli, Homo sapiens [Saito 1967, Frey 1982, Arabshahi 1996, Ruzicka 1998, Lai 1999, Quimby 1996, Geeganage 1998, Crews 2000]
- kinetics at 4°C, wild-type and mutants; Escherichia coli [Geeganage 1998, Geeganage 2000, Geeganage 2002]
- kinetics forward and reverse reaction, overview; Gracilaria changii [Siow 2012]
- mutant H166A; Escherichia coli [Ruzicka 1998]
- mutant H166G; Escherichia coli [Arabshahi 1996, Ruzicka 1998]
- steady-state kinetics of G, overview; Homo sapiens [Lindhout 2010]
- wild-type and mutants in the 2-step reaction; Homo sapiens, Escherichia coli [Lai 1999, Quimby 1996, Geeganage 1998]
- 0.011 mM for alpha-D-galactose 1-phosphate (with UDP-glucose); Homo sapiens [Williams 1982]
- 0.015 mM for UDP-glucose (erythrocytes); Homo sapiens [Williams 1982]
- 0.02 mM for UDP-glucose (pH 8.5, 22°C); Galdieria sulphuraria [Gross 1995]
- 0.021 mM for alpha-D-galactose 1-phosphate (erythrocytes); Homo sapiens [Williams 1982]
- 0.023 mM for UDP-glucose (pH 8.7, 25°C); Bifidobacterium bifidum [Lee 1978]
- 0.03 mM for UDP-galactose (pH 7.5, 22°C); Galdieria sulphuraria [Gross 1995]
- 0.031 mM for UDP-galactose (pH 8.7, 25°C); Bifidobacterium bifidum [Lee 1978]
- 0.0459 mM for alpha-D-galactose 1-phosphate (mutant F194L, pH 8.8, 37°C); Homo sapiens [McCorvie 2013]
- 0.048 mM for UDP-galactose (recombinant mutant E182A, pH 8.5, 27°C); Escherichia coli [Geeganage 1999]
- 0.051 mM for UDP-alpha-D-galactose (pH 7.5, 25°C); Gracilaria changii [Siow 2012]
- 0.0608 mM for UDP-alpha-D-glucose (mutant F194L, pH 8.8, 37°C); Homo sapiens [McCorvie 2013]
- 0.062 mM for UDP-galactose (recombinant mutant S161A, pH 8.5, 27°C); Escherichia coli [Geeganage 2000]
- 0.065 mM for UDP-glucose (pH 8.6, 37°C); Homo sapiens [Banroques 1981]
- 0.072 mM for UDP-glucose (recombinant mutant C160A, pH 8.5, 27°C); Escherichia coli [Geeganage 2000, Geeganage 2002]
- 0.078 mM for UDP-galactose (recombinant mutant C160A, pH 8.5, 27°C); Escherichia coli [Geeganage 2000]
- 0.08 mM for UDP-glucose (purified recombinant bifunctional chimeric fusion protein, pH 8.5, 27°C); Escherichia coli [Tamada 1994]
- 0.0816 mM for UDP-alpha-D-glucose (wild-type, pH 8.8, 37°C); Homo sapiens [McCorvie 2013]
- 0.082 mM for UDP-glucose (recombinant mutant C160A, pH 8.5, 27°C); Escherichia coli [Geeganage 2000, Geeganage 2002]
- 0.084 mM for alpha-D-galactose 1-phosphate (pH 7.5, 50°C); Pyrobaculum aerophilum [Ohshida 2020]
- 0.0897 mM for UDP-alpha-D-galactose (mutant F194L, pH 8.8, 37°C); Homo sapiens [McCorvie 2013]
- 0.09 mM for alpha-D-galactose 1-phosphate (galactose grown cells, pH 8.2); Homo sapiens [Davit-Spraul 1994]
- 0.09 mM for alpha-D-galactose 1-phosphate (recombinant mutants P185E, pH 8.7, 37°C); Homo sapiens [Quimby 1996]
- 0.092 mM for alpha-D-glucose 1-phosphate (pH 7.5, 25°C); Gracilaria changii [Siow 2012]
- 0.1 mM for alpha-D-galactose 1-phosphate (glucose grown cells, pH 8.2); Homo sapiens [Davit-Spraul 1994]
- 0.105 mM for alpha-D-glucose 1-phosphate (pH 7.5, 22°C); Galdieria sulphuraria [Gross 1995]
- 0.116 mM for alpha-D-galactose 1-phosphate (pH 7.5, 25°C); Gracilaria changii [Siow 2012]
- 0.118 mM for alpha-D-glucose 1-phosphate (mutant F194L, pH 8.8, 37°C); Homo sapiens [McCorvie 2013]
- 0.12 mM for UDP-galactose; Escherichia coli [Frey 1982]
- 0.12 mM for UDP-galactose (recombinant wild-type, pH 8.5, 27°C); Escherichia coli [Geeganage 1999, Geeganage 2000]
- 0.12 mM for UDP-glucose (recombinant mutant S135L, pH 8.7, 42-48°C); Homo sapiens [Wells 1997]
- 0.121 mM for alpha-D-glucose 1-phosphate (mutant D28Y, pH 8.8, 37°C); Homo sapiens [McCorvie 2013]
- 0.125 mM for alpha-D-galactose 1-phosphate (recombinant mutant C160A, pH 8.5, 27°C); Escherichia coli [Geeganage 2000, Geeganage 2002]
- 0.13 mM for UDP-glucose (wild-type from lymphoblasts, 37°C); Homo sapiens [Lai 1998]
- 0.134 mM for UDP-alpha-D-glucose (pH 7.5, 25°C); Gracilaria changii [Siow 2012]
- 0.14 mM for alpha-D-glucose 1-phosphate (recombinant mutant C160A, pH 8.5, 27°C); Escherichia coli [Geeganage 2000]
- 0.14 mM for UDP-glucose (N314D homozygous mutant from lymphoblasts, 37°C); Homo sapiens [Lai 1998]
- 0.14 mM for UDP-glucose (recombinant mutant P185S, pH 8.7, 37°C); Homo sapiens [Quimby 1996]
- 0.14-0.16 mM for alpha-D-glucose 1-phosphate; Escherichia coli [Frey 1982]
- 0.14-0.16 mM for alpha-D-glucose 1-phosphate (pH 8.7, 25°C); Bifidobacterium bifidum [Lee 1978]
- 0.141 mM for UDP-alpha-D-galactose (wild-type, pH 8.8, 37°C); Homo sapiens [McCorvie 2013]
- 0.15 mM for alpha-D-galactose 1-phosphate (recombinant mutants P185Q, pH 8.7, 37°C); Homo sapiens [Quimby 1996]
- 0.159 mM for alpha-D-glucose 1-phosphate (wild-type, pH 8.8, 37°C); Homo sapiens [McCorvie 2013]
- 0.16 mM for alpha-D-glucose 1-phosphate (recombinant wild-type, pH 8.5, 27°C); Escherichia coli [Geeganage 1999, Geeganage 2000]
- 0.179 mM for UDP-alpha-D-galactose (mutant D28Y, pH 8.8, 37°C); Homo sapiens [McCorvie 2013]
- 0.19 mM for alpha-D-glucose 1-phosphate (recombinant mutant E182A, pH 8.5, 27°C); Escherichia coli [Geeganage 1999]
- 0.2 mM for alpha-D-galactose 1-phosphate (pH 8.6, 37°C); Homo sapiens [Banroques 1981]
- 0.2 mM for alpha-D-galactose 1-phosphate (recombinant mutants P185G, pH 8.7, 37°C); Homo sapiens [Quimby 1996]
- 0.2 mM for alpha-D-glucose 1-phosphate (recombinant mutant S161A, pH 8.5, 27°C); Escherichia coli [Geeganage 2000]
- 0.2 mM for UDP-glucose; Homo sapiens [Geeganage 2002]
- 0.2 mM for UDP-glucose (recombinant mutant Q168N, pH 8.5, 27°C); Escherichia coli [Geeganage 2002]
- 0.2 mM for UDP-glucose (recombinant wild-type and mutants P185E and P185A, pH 8.7, 37°C); Homo sapiens [Quimby 1996]
- 0.2 mM for UDP-glucose (recombinant wild-type, pH 8.5, 27°C); Escherichia coli [Geeganage 1999, Geeganage 2000, Geeganage 2002]
- 0.2 mM for UDP-glucose (wild-type from erythrocytes, 37°C); Homo sapiens [Lai 1998]
- 0.2-0.26 mM for UDP-glucose (pH 8.7, 25°C); Saccharomyces cerevisiae, Escherichia coli [Fukasawa 1982, Segawa 1979, Frey 1982]
- 0.202 mM for alpha-D-glucose 1-phosphate (mutant R333G, pH 8.8, 37°C); Homo sapiens [McCorvie 2013]
- 0.21 mM for UDP-glucose (recombinant wild-type, pH 8.7, 42-48°C); Homo sapiens [Wells 1997]
- 0.223 mM for alpha-D-galactose 1-phosphate (recombinant mutant S161A, pH 8.5, 27°C); Escherichia coli [Geeganage 2000, Geeganage 2002]
- 0.2857 mM for UDP-alpha-D-glucose (mutant R333G, pH 8.8, 37°C); Homo sapiens [McCorvie 2013]
- 0.288 mM for alpha-D-galactose 1-phosphate (mutant D28Y, pH 8.8, 37°C); Homo sapiens [McCorvie 2013]
- 0.29 mM for alpha-D-galactose 1-phosphate (purified recombinant bifunctional chimeric fusion protein, pH 8.5, 27°C); Escherichia coli [Tamada 1994]
- 0.29 mM for alpha-D-galactose 1-phosphate (wild-type, pH 8.8, 37°C); Homo sapiens [McCorvie 2013]
- 0.3 mM for alpha-D-galactose 1-phosphate (recombinant mutant Q168N, pH 8.5, 27°C); Escherichia coli [Geeganage 2002]
- 0.3 mM for alpha-D-galactose 1-phosphate (recombinant wild-type, pH 8.5, 27°C); Escherichia coli [Geeganage 1999, Geeganage 2000, Geeganage 2002]
- 0.3-0.5 mM for alpha-D-galactose 1-phosphate; Escherichia coli [Frey 1982]
- 0.3-0.5 mM for alpha-D-galactose 1-phosphate (pH 8.7, 25°C); Bifidobacterium bifidum [Lee 1978]
- 0.31 mM for alpha-D-galactose 1-phosphate (recombinant mutants P185S, pH 8.7, 37°C); Homo sapiens [Quimby 1996]
- 0.31 mM for UDP-galactose (pH 8.8, 25°C); Escherichia coli [Saito 1967]
- 0.324 mM for UDP-alpha-D-galactose (mutant R333G, pH 8.8, 37°C); Homo sapiens [McCorvie 2013]
- 0.34 mM for UDP-glucose (recombinant mutants P185G, pH 8.7, 37°C); Homo sapiens [Quimby 1996]
- 0.39 mM for UDP-glucose (recombinant mutant E182A, pH 8.5, 27°C); Escherichia coli [Geeganage 1999]
- 0.4 mM for alpha-D-galactose 1-phosphate (pH 8.5, 22°C); Galdieria sulphuraria [Gross 1995]
- 0.4 mM for UDP-glucose (recombinant mutants P185Q, pH 8.7, 37°C); Homo sapiens [Quimby 1996]
- 0.41 mM for UDP-glucose (pH 8.8, 25°C); Escherichia coli [Saito 1967]
- 0.42 mM for alpha-D-galactose 1-phosphate (recombinant mutants P185A, pH 8.7, 37°C); Homo sapiens [Quimby 1996]
- 0.4487 mM for UDP-alpha-D-glucose (mutant D28Y, pH 8.8, 37°C); Homo sapiens [McCorvie 2013]
- 0.5 mM for alpha-D-glucose 1-phosphate (pH 8.8, 25°C); Escherichia coli [Saito 1967]
- 0.57 mM for alpha-D-galactose 1-phosphate (recombinant wild-type, pH 8.7, 37°C); Homo sapiens [Quimby 1996]
- 0.57 mM for alpha-D-galactose 1-phosphate (recombinant wild-type, pH 8.7, 42-48°C); Homo sapiens [Wells 1997]
- 0.64 mM for alpha-D-galactose 1-phosphate (recombinant mutant S135L, pH 8.7, 42-48°C); Homo sapiens [Wells 1997]
- 0.73 mM for UDP-alpha-D-glucose (pH 7.5, 50°C); Pyrobaculum aerophilum [Ohshida 2020]
- 0.77 mM for alpha-D-galactose 1-phosphate (recombinant mutant E182A, pH 8.5, 27°C); Escherichia coli [Geeganage 1999]
- 1.184 mM for alpha-D-galactose 1-phosphate (mutant R333G, pH 8.8, 37°C); Homo sapiens [McCorvie 2013]
- 1.54 mM for alpha-D-galactose 1-phosphate (pH 8.8, 25°C); Escherichia coli [Saito 1967]
- 4 mM for alpha-D-galactose 1-phosphate (pH 8.7, 25°C); Saccharomyces cerevisiae [Segawa 1979]
- 6.66 mM for alpha-D-galactose 1-phosphate (pH 8.7, 25°C); Bifidobacterium bifidum [Lee 1978]

kcat:
- 0.0167 s-1 for imidazole (mutant H166A, forward reaction with UDP-glucose, pH 8.5, 27°C); Escherichia coli [Ruzicka 1998]
- 0.0217 s-1 for uridine 5'-phosphoimidazolate (mutant H166A, forward reaction with D-glucose 1-phosphate, pH 8.5, 27°C); Escherichia coli [Ruzicka 1998]
- 0.0533 s-1 for alpha-D-galactose 1-phosphate (recombinant mutant S161A, forward reaction, pH 8.5, 27°C); Escherichia coli [Geeganage 1999, Geeganage 2002]
- 0.0967 s-1 for UDP-galactose (recombinant mutant S161A, reverse reaction, pH 8.5, 27°C); Escherichia coli [Geeganage 1999]
- 0.98 s-1 for UDP-alpha-D-glucose (mutant R333G, pH 8.8, 37°C); Homo sapiens [McCorvie 2013]
- 13.5 s-1 for uridine 5'-phosphoimidazolate (mutant H166G, forward reaction with D-glucose 1-phosphate, pH 8.5, 27°C); Escherichia coli [Ruzicka 1998]
- 13.6 s-1 for UDP-alpha-D-glucose (wild-type, pH 8.8, 37°C); Homo sapiens [McCorvie 2013]
- 17.7 s-1 for alpha-D-glucose 1-phosphate (wild-type, pH 8.8, 37°C); Homo sapiens [McCorvie 2013]
- 177 s-1 for UDP-galactose (recombinant mutant E182A, reverse reaction, pH 8.5, 27°C); Escherichia coli [Geeganage 1999]
- 19 s-1 for alpha-D-galactose 1-phosphate (recombinant mutant Q168N, forward reaction, pH 8.5, 27°C); Escherichia coli [Geeganage 2002]
- 2.5 s-1 for UDP-alpha-D-glucose (mutant F194L, pH 8.8, 37°C); Homo sapiens [McCorvie 2013]
- 24 s-1 for alpha-D-galactose 1-phosphate (purified recombinant bifunctional chimeric fusion protein, pH 8.5, 27°C); Escherichia coli [Tamada 1994]
- 265 s-1 for alpha-D-galactose 1-phosphate (recombinant mutant C160A, forward reaction, pH 8.5, 27°C); Escherichia coli [Geeganage 1999, Geeganage 2002]
- 278 s-1 for alpha-D-galactose 1-phosphate (pH 8.8, 25°C); Escherichia coli [Saito 1967]
- 281 s-1 for alpha-D-galactose 1-phosphate (recombinant wild-type, pH 8.5, 4°C); Escherichia coli [Geeganage 1998]
- 283 s-1 for UDP-galactose (recombinant wild-type, reverse reaction, pH 8.5, 27°C); Escherichia coli [Geeganage 1999, Geeganage 2000]
- 3.6 s-1 for alpha-D-galactose 1-phosphate (recombinant wild-type, pH 8.7); Homo sapiens [Crews 2000]
- 5.5 s-1 for alpha-D-glucose 1-phosphate (mutant F194L, pH 8.8, 37°C); Homo sapiens [McCorvie 2013]
- 5.5 s-1 for alpha-D-glucose 1-phosphate (mutant R333G, pH 8.8, 37°C); Homo sapiens [McCorvie 2013]
- 5.52 s-1 for imidazole (mutant H166G, forward reaction with UDP-glucose, pH 8.5, 27°C); Escherichia coli [Ruzicka 1998]
- 55 s-1 for UDP-galactose (recombinant mutant C160A, reverse reaction, pH 8.5, 27°C); Escherichia coli [Geeganage 1999]
- 653 s-1 for alpha-D-galactose 1-phosphate (recombinant mutant E182A, forward reaction, pH 8.5, 27°C); Escherichia coli [Geeganage 1999]
- 780 s-1 for alpha-D-galactose 1-phosphate (recombinant wild-type, forward reaction, pH 8.5, 27°C); Escherichia coli [Geeganage 1998, Geeganage 1999, Geeganage 2000, Geeganage 2002]
- 9.3 s-1 for alpha-D-galactose 1-phosphate (recombinant wild-type, pH 8.7); Homo sapiens [Crews 2000]
- 9.3 s-1 for alpha-D-glucose 1-phosphate (mutant D28Y, pH 8.8, 37°C); Homo sapiens [McCorvie 2013]
- 9.4 s-1 for UDP-alpha-D-glucose (mutant D28Y, pH 8.8, 37°C); Homo sapiens [McCorvie 2013]
- 98 s-1 for alpha-D-galactose 1-phosphate (recombinant wild-type, pH 8.7); Homo sapiens [Crews 2000]
- 987 s-1 for alpha-D-galactose 1-phosphate (pH 8.7, 25°C); Saccharomyces cerevisiae [Fukasawa 1982, Segawa 1979]

kcat/KM:
- 0.8 mM-1 s-1 for alpha-D-galactose 1-phosphate (mutant R333G, pH 8.8, 37°C); Homo sapiens [McCorvie 2013]
- 111 mM-1 s-1 for alpha-D-glucose 1-phosphate (wild-type, pH 8.8, 37°C); Homo sapiens [McCorvie 2013]
- 126 mM-1 s-1 for UDP-alpha-D-galactose (wild-type, pH 8.8, 37°C); Homo sapiens [McCorvie 2013]
- 16 mM-1 s-1 for UDP-alpha-D-galactose (mutant R333G, pH 8.8, 37°C); Homo sapiens [McCorvie 2013]
- 167 mM-1 s-1 for UDP-alpha-D-glucose (wild-type, pH 8.8, 37°C); Homo sapiens [McCorvie 2013]
- 21 mM-1 s-1 for UDP-alpha-D-glucose (mutant D28Y, pH 8.8, 37°C); Homo sapiens [McCorvie 2013]
- 27 mM-1 s-1 for alpha-D-glucose 1-phosphate (mutant R333G, pH 8.8, 37°C); Homo sapiens [McCorvie 2013]
- 3 mM-1 s-1 for UDP-alpha-D-glucose (mutant R333G, pH 8.8, 37°C); Homo sapiens [McCorvie 2013]
- 33 mM-1 s-1 for alpha-D-galactose 1-phosphate (mutant D28Y, pH 8.8, 37°C); Homo sapiens [McCorvie 2013]
- 41 mM-1 s-1 for UDP-alpha-D-glucose (mutant F194L, pH 8.8, 37°C); Homo sapiens [McCorvie 2013]
- 47 mM-1 s-1 for alpha-D-galactose 1-phosphate (wild-type, pH 8.8, 37°C); Homo sapiens [McCorvie 2013]
- 47 mM-1 s-1 for alpha-D-glucose 1-phosphate (mutant F194L, pH 8.8, 37°C); Homo sapiens [McCorvie 2013]
- 52 mM-1 s-1 for UDP-alpha-D-galactose (mutant D28Y, pH 8.8, 37°C); Homo sapiens [McCorvie 2013]
- 54 mM-1 s-1 for alpha-D-galactose 1-phosphate (mutant F194L, pH 8.8, 37°C); Homo sapiens [McCorvie 2013]
- 61 mM-1 s-1 for UDP-alpha-D-galactose (mutant F194L, pH 8.8, 37°C); Homo sapiens [McCorvie 2013]
- 77 mM-1 s-1 for alpha-D-glucose 1-phosphate (mutant D28Y, pH 8.8, 37°C); Homo sapiens [McCorvie 2013]

Specific activity:
- UDP-glucose consumed/h/g Hgb; Cavia porcellus, Homo sapiens, Rattus norvegicus, Bos taurus, Oryctolagus cuniculus, Ovis aries, Capra hircus, Equus caballus, Chlorocebus aethiops [Kelly 1981]
- activity in different genotypes; Homo sapiens [Lai 1998]
- 0.0006 µmol/min/mg (partially purified recombinant mutant Q188R); Homo sapiens [Lai 1999]
- 0.00066 µmol/min/mg (purified recombinant mutant Q168R); Escherichia coli [Geeganage 1998]
- 0.00093 µmol/min/mg (recombinant mutant S161A, cell extract); Escherichia coli [Geeganage 2000, Geeganage 2002]
- 0.008 µmol/min/mg (HepG2 cells grown on glucose medium); Homo sapiens [Davit-Spraul 1994]
- 0.012 µmol/min/mg (HepG2 cells grown on galactose medium); Homo sapiens [Davit-Spraul 1994]
- 0.018 µmol/min/mg (purified recombinant mutant H164N); Escherichia coli [Geeganage 1999]
- 0.023 µmol/min/mg (purified recombinant mutant S161A); Escherichia coli [Geeganage 2000, Geeganage 2002]
- 0.03 µmol/min/mg (partially purified recombinant mutant Q188N); Homo sapiens [Lai 1999]
- 0.058 µmol/min/mg (purified enzyme); Homo sapiens [Mayes 1966]
- 0.06 µmol/min/mg (purified recombinant mutant C52S); Escherichia coli [Geeganage 1999]
- 0.08 µmol/min/mg (partially purified recombinant wild-type enzyme); Homo sapiens [Lai 1999]
- 0.1 µmol/min/mg (recombinant mutant Q168G and Q168H, cell extract); Escherichia coli [Geeganage 2002]
- 0.19 µmol/min/mg (recombinant mutant Q168N, cell extract); Escherichia coli [Geeganage 2002]
- 0.235 µmol/min/mg (substrate N-acetyl-alpha-D-glucose 1-phosphate, pH 7.0, 37°C); Bifidobacterium bifidum [De Bruyn 2013]
- 0.261 µmol/min/mg (substrate alpha-D-galactose 1-phosphate, pH 7.0, 37°C); Bifidobacterium bifidum [De Bruyn 2013]
- 0.3 µmol/min/mg (purified recombinant mutant C55S); Escherichia coli [Geeganage 1999]
- 0.334 µmol/min/mg (substrate N-acetyl-alpha-D-galactose 1-phosphate, pH 7.0, 37°C); Bifidobacterium bifidum [De Bruyn 2013]
- 1.6 µmol/min/mg (purified recombinant mutant P185E); Homo sapiens [Quimby 1996]
- 1080 µmol/min/mg (purified recombinant bifunctional chimeric fusion protein); Escherichia coli [Tamada 1994]
- 12 µmol/min/mg (purified recombinant enzyme mutant S135L); Homo sapiens [Wells 1997]
- 12.4 µmol/min/mg (purified enzyme); Bos taurus [Mayes 1966]
- 122 µmol/min/mg (purified recombinant wild-type enzyme); Homo sapiens [Wells 1997, Quimby 1996]
- 137 µmol/min/mg (purified enzyme); Galdieria sulphuraria [Gross 1995]
- 14.9 µmol/min/mg (recombinant mutant C160S, cell extract); Escherichia coli [Geeganage 2000, Geeganage 2002]
- 15.1 µmol/min/mg (purified enzyme); Homo sapiens [Banroques 1981]
- 16.3 µmol/min/mg (recombinant wild-type, cell extract); Escherichia coli [Geeganage 2000, Geeganage 2002]
- 16.8 µmol/min/mg (purified enzyme); Homo sapiens [Lai 1998]
- 170-190 µmol/min/mg (purified recombinant enzyme); Escherichia coli [Ruzicka 1995]
- 180 µmol/min/mg (purified recombinant wild-type enzyme); Escherichia coli [Geeganage 1998, Geeganage 1999, Geeganage 2000, Geeganage 2002]
- 2.6 µmol/min/mg (purified recombinant mutant P185Q); Homo sapiens [Quimby 1996]
- 2.9 µmol/min/mg (purified recombinant mutant H115N); Escherichia coli [Geeganage 1999]
- 209 µmol/min/mg (purified enzyme); Escherichia coli [Saito 1967]
- 238 µmol/min/mg (purified enzyme); Escherichia coli [Arabshahi 1986]
- 25.7 µmol/min/mg (purified enzyme); Bos taurus [Mayes 1976]
- 3.4 µmol/min/mg (purified recombinant mutant Q168N); Escherichia coli [Geeganage 1998, Geeganage 2002]
- 40 µmol/min/mg (purified enzyme); Homo sapiens [Williams 1978]
- 44 µmol/min/mg (erythrocytes); Homo sapiens [Williams 1982]
- 5.53 µmol/min/mg (purified enzyme); Bifidobacterium bifidum [Lee 1978]
- 54.1 µmol/min/mg (purified enzyme); Saccharomyces cerevisiae [Fukasawa 1982, Segawa 1979]
- 56.1 µmol/min/mg (purified enzyme); Homo sapiens [Helmer 1981]
- 6.14 µmol/min/mg (purified recombinant mutant P185S); Homo sapiens [Quimby 1996]
- 6.9 µmol/min/mg (purified recombinant mutant P185G); Homo sapiens [Quimby 1996]
- 79.5 µmol/min/mg (purified recombinant mutant C160A); Escherichia coli [Geeganage 2000, Geeganage 2002]
- 88.5 µmol/min/mg (purified recombinant mutant E182A); Escherichia coli [Geeganage 1999]
- 9.3 µmol/min/mg (purified recombinant mutant P185A); Homo sapiens [Quimby 1996]
- 9.9 µmol/min/mg (recombinant mutant C160A, cell extract); Escherichia coli [Geeganage 2000, Geeganage 2002]
- 92.2 µmol/min/mg (purified enzyme from placenta); Homo sapiens [Williams 1982]
- 93.1 µmol/min/mg (pH 7.0, 37°C); Bifidobacterium bifidum [De Bruyn 2013]

References:
[Fukasawa 1982] Fukasawa, T.; Segawa, T.; Nogi, Y. Uridine diphosphate glucose-4-epimerase and galactose-1-phosphate uridylyltransferase from Saccharomyces cerevisiae (1982), Methods Enzymol., 89, 584-592.
[Tamada 1994] Tamada, Y.; Swanson, B.A.; Arabshahi, A.; Frey, P.A. Preparation and characterization of a bifunctional fusion enzyme composed of UDP-galactose 4-epimerase and galactose-1-P uridylyltransferase (1994), Bioconjug. Chem., 5, 660-665.
[Saito 1967] Saito, S.; Ozutsumi, M.; Kurahashi, K. Galactose 1-phosphate uridylyltransferase of Escherichia coli. II. Further purification and characterization (1967), J. Biol. Chem., 242, 2362-2368.
[Arabshahi 1986] Arabshahi, A.; Brody, R.S.; Smallwood, A.; Tsai, T.C.; Frey, P.A. Galactose-1-phosphate uridylyltransferase. Purification of the enzyme and stereochemical course of each step of the double-displacement mechanism (1986), Biochemistry, 25, 5583-5589.
[Lee 1978] Lee, L.; Kimura, A.; Tochikura, T. Purification and properties of hexose 1-phosphate uridylyltransferase from Bifidobacterium bifidum (1978), Agric. Biol. Chem., 42, 723-730.
[Segawa 1979] Segawa, T.; Fukasawa, T. The enzymes of the galactose cluster in Saccharomyces cerevisiae. Purification and characterization of galactose-1-phosphate uridylyltransferase (1979), J. Biol. Chem., 254, 10707-10709.
[Mayes 1966] Mayes, J.S.; Hansen, R.G. Galactose 1-phosphate uridyl transferase (1966), Methods Enzymol., 9, 708-713.
[Mayes 1976] Mayes, J.S. Purification, properties, and isozyme pattern of galactose-1-phosphate uridyl transferase from calf liver (1976), Arch. Biochem. Biophys., 172, 715-720.
[Helmer 1981] Helmer, G.R.; Williams, V.P. Purification of galactose-1-phosphate uridylyltransferase from human placenta (1981), Arch. Biochem. Biophys., 210, 573-580.
[Williams 1982] Williams, V.P.; Helmer, G.R.; Fried, C. Human galactose-1-phosphate uridylyltransferase: purification and comparison of the red blood cell and placental enzymes (1982), Arch. Biochem. Biophys., 216, 503-511.
[Williams 1978] Williams, V.P. Purification and some properties of galactose 1-phosphate uridylyltransferase from human red cells (1978), Arch. Biochem. Biophys., 191, 182-191.
[Kelly 1981] Kelly, S.; Sweeney, P.; Schedlbauer, L. Galactose-l-phosphate uridyl transferase activity in red cells of various animal species (1981), Experientia, 37, 550-553.
[Chowdhury 1979] Chowdhury, R.R. Purification & some properties of galactose-1-phosphate uridylyl transferase from E. coli (1979), Indian J. Biochem. Biophys., 16, 273-277.
[Ellis 1983] Ellis, G.; Goldberg, D.M. Galactose-1-phosphate uridylytransferase. UDPglucose:alpha-D-galactose-1-phosphate uridylyltransferase, EC 2.7.7.12 (1983), Methods Enzym. Anal. , 3rd. Ed. (Bergmeyer, H. U. , ed. ), 3, 560-571.
[Banroques 1981] Banroques, J.; Gregori, C.; Schapira, F. Purification and characterization of human erythrocyte uridylyl transferase (1981), Biochim. Biophys. Acta, 657, 374-382.
[Frey 1982] Frey, P.A.; Wong, L.J.; Sheu, K.F.; Yang, S.L. Galactose-1-phosphate uridylyltransferase: detection, isolation, and characterization of the uridylyl enzyme (1982), Methods Enzymol., 87, 20-36.
[Arabshahi 1996] Arabshahi, A.; Ruzicka, F.J.; Geeganage, S.; Frey, P.A. Standard free energies for uridylyl group transfer by hexose-1-P uridylyltransferase and UDP-hexose synthase and for the hydrolysis of uridine 5'-phosphoimidazolate (1996), Biochemistry, 35, 3426-3428.
[Wells 1997] Wells, L.; Fridovich-Keil, J.L. Biochemical characterization of the S135L allele of galactose-1-phosphate uridylyltransferase associated with galactosaemia (1997), J. Inherit. Metab. Dis., 20, 633-642.
[Ruzicka 1998] Ruzicka, F.J.; Geeganage, S.; Frey, P.A. Kinetic mechanism of UDP-hexose synthase, a point variant of hexose-1-phosphate uridylyltransferase from Escherichia coli (1998), Biochemistry, 37, 11385-11392.
[Lai 1998] Lai, K.; Langley, S.D.; Dembure, P.P.; Hjelm, L.N.; Elsas, L.J.2nd. Duarte allele impairs biostability of galactose-1-phosphate uridyltransferase in human lymphoblasts (1998), Hum. Mutat., 11, 28-38.
[Lai 1999] Lai, K.; Willis, A.C.; Elsas, L.J. The biochemical role of glutamine 188 in human galactose-1-phosphate uridyltransferase (1999), J. Biol. Chem., 274, 6559-6566.
[Davit-Spraul 1994] Davit-Spraul, A.; Pourci, M.L.; Ng, K.H.; Soni, T.; Lemonnier, A. Regulatory effects of galactose on galactose-1-phosphate uridyltransferase activity on human hepatoblastoma HepG2 cells (1994), FEBS Lett., 354, 232-236.
[Gross 1995] Gross, W.; Schnarrenberger, C. Purification and characterization of a galactose-1-phosphate: UDP-glucose uridyltransferase from the red alga Galdieria sulphuraria (1995), Eur. J. Biochem., 234, 258-263.
[Ruzicka 1995] Ruzicka, F.J.; Wedekind, J.E.; Kim, J.; Rayment, I.; Frey, P.A. Galactose-1-phosphate uridylyltransferase from Escherichia coli, a zinc and iron metalloenzyme (1995), Biochemistry, 34, 5610-5617.
[Quimby 1996] Quimby, B.B.; Wells, L.; Wilkinson, K.D.; Fridovich-Keil, J.L. Functional requirements of the active site position 185 in the human enzyme galactose-1-phosphate uridylyltransferase (1996), J. Biol. Chem., 271, 26835-26842.
[Geeganage 1998] Geeganage, S.; Frey, P.A. Transient kinetics of formation and reaction of the uridylyl-enzyme form of galactose-1-P uridylyltransferase and its Q168R-variant: insight into the molecular basis of galactosemia (1998), Biochemistry, 37, 14500-14507.
[Geeganage 1999] Geeganage, S.; Frey, P.A. Significance of metal ions in galactose-1-phosphate uridylyltransferase: an essential structural zinc and a nonessential structural iron (1999), Biochemistry, 38, 13398-13406.
[Crews 2000] Crews, C.; Wilkinson, K.D.; Wells, L.; Perkins, C.; Fridovich-Keil, J.L. Functional consequence of substitutions at residue 171 in human galactose-1-phosphate uridylyltransferase (2000), J. Biol. Chem., 275, 22847-22853.
[Geeganage 2000] Geeganage, S.; Ling, V.W.; Frey, P.A. Roles of two conserved amino acid residues in the active site of galactose-1-phosphate uridylyltransferase: an essential serine and a nonessential cysteine (2000), Biochemistry, 39, 5397-5404.
[Riehman 2001] Riehman, K.; Crews, C.; Fridovich-Keil, J.L. Relationship between genotype, activity, and galactose sensitivity in yeast expressing patient alleles of human galactose-1-phosphate uridylyltransferase (2001), J. Biol. Chem., 276, 10634-10640.
[Geeganage 2002] Geeganage, S.; Frey, P.A. Galactose-1-phosphate uridylyltransferase: kinetics of formation and reaction of uridylyl-enzyme intermediate in wild-type and specifically mutated uridylyltransferases (2002), Methods Enzymol., 354, 134-148.
[Lindhout 2010] Lindhout, M.; Rubio-Gozalbo, M.E.; Bakker, J.A.; Bierau, J. Direct non-radioactive assay of galactose-1-phosphate:uridyltransferase activity using high performance liquid chromatography (2010), Clin. Chim. Acta, 411, 980-983.
[McCorvie 2011] McCorvie, T.J.; Timson, D.J. The structural and molecular biology of type I galactosemia: enzymology of galactose 1-phosphate uridylyltransferase (2011), IUBMB Life, 63, 694-700.
[Li 2010] Li, M.; Sui, Z.; Kang, K.; Zhang, X.; Zhu, M.; Yan, B. Cloning and analysis of the galactose-1-phosphate uridylyltransferase (galt) gene of Gracilariopsis lemaneiformis (Rhodophyta) and correlation between gene expression and agar synthesis (2010), J. Appl. Phycol., 22, 157-164.
[Siow 2012] Siow, R.; Teo, S.; Ho, W.; Shukor, M.; Phang, S.; Ho, C. Molecular cloning and biochemical characterization of galactose-1-phosphate uridylyltransferase from Gracilaria changii (Rhodophyta) (2012), J. Phycol., 48, 155-162.
[De Bruyn 2013] De Bruyn, F.; Beauprez, J.; Maertens, J.; Soetaert, W.; De Mey, M. Unraveling the Leloir pathway of Bifidobacterium bifidum: significance of the uridylyltransferases (2013), Appl. Environ. Microbiol., 79, 7028-7035.
[McCorvie 2013] McCorvie, T.J.; Gleason, T.J.; Fridovich-Keil, J.L.; Timson, D.J. Misfolding of galactose 1-phosphate uridylyltransferase can result in type I galactosemia (2013), Biochim. Biophys. Acta, 1832, 1279-1293.
[Janes 2020] Janes, V.; Grabany, S.; Delbrouck, J.; Vincent, S.P.; Gottschalk, J.; Elling, L.; Hanisch, F.G. Fluorinated galactoses inhibit galactose-1-phosphate uridyltransferase and metabolically induce galactosemia-like phenotypes in HEK-293 cells (2020), Cells, 9, 607 .
[Ohshida 2020] Ohshida, T.; Hayashi, J.; Yoneda, K.; Ohshima, T.; Sakuraba, H. Unique active site formation in a novel galactose 1-phosphate uridylyltransferase from the hyperthermophilic archaeon Pyrobaculum aerophilum (2020), Proteins, 88, 669-678 .